Organism: Homo sapiens

Regulation collected from pathway and interaction resources:
BAX (Apoptosis regulator BAX) activates [this gene product] [SPIKE; PMID 12209154]
Signalling regulators without a cited paper, each activates [this gene product]: CAPN1, CD40LG, FAM111B, SCYL1, TRAF2 [KEGG]

Intercellular roles and location: intracellular
NetPath pathways: Corticotropin-releasing hormone (CRH)

Target: CASP12
Identifier: Q6UXS9
Protein name: Inactive caspase-12